MNXR178955: TRANS-RXNBWI-115401.ce

Reaction: anion [side 1] = anion [side 2]
Mass and charge balanced. Transport between compartments.

The same reaction in each source database:
- ModelSEED rxn29731 (TRANS-RXNBWI-115401.ce; TRANS-RXNBWI-115401.cm): Anions [outside] = Anions [inside]
- ModelSEED rxn38727 (TRANS-RXNBWI-115401.cm; TRANS-RXNBWI-115401.ce): Anions [inside] = Anions [outside]
